4-O-beta-D-mannopyranosyl-N-acetyl-D-glucosamine:phosphate alpha-D-mannosyltransferase
KEGG reaction R10829

Equation:
beta-D-Mannosyl-1,4-N-acetyl-D-glucosamine + Orthophosphate <=> N-Acetyl-D-glucosamine + D-Mannose 1-phosphate

Compounds:
* Orthophosphate (C00009, H3PO4)
* N-Acetyl-D-glucosamine (C00140, C8H15NO6)
* D-Mannose 1-phosphate (C00636, C6H13O9P)
* beta-D-Mannosyl-1,4-N-acetyl-D-glucosamine (C20887, C14H25NO11)

Substrate-product pairs:
* N-Acetyl-D-glucosamine / beta-D-Mannosyl-1,4-N-acetyl-D-glucosamine (RC00049)

Enzymes:
* 1,4-beta-mannosyl-N-acetylglucosamine phosphorylase (EC 2.4.1.320)

Orthologs:
* beta-1,4-mannooligosaccharide/beta-1,4-mannosyl-N-acetylglucosamine phosphorylase (mp2, K18785)

Cross-references:
* RHEA: 13148
